A lipid-related gene of Mus musculus (LIPID MAPS Proteome Database).

Similarity: Belongs to the cytochrome P450 family.
GO function: heme binding (IEA); iron ion binding (IEA); monooxygenase activity (IEA); oxidoreductase activity, acting on paired donors, with incorporation or reduction of molecular oxygen (IEA)
Domains: Cytochrome P450; Cytochrome P450, conserved site; Cytochrome P450, E-class, group I

This is Cyp2c40, cytochrome P450, family 2, subfamily c, polypeptide 40 (Mus musculus).